Reaction: H2O + p-Tosyl-L-arginine methyl ester <-> Methanol + p-Tosyl-L-arginine (SABIO-RK)

Bitis arietans: Serine endopeptidases (EC 3.4.21), Q9PRY9. Source: Kallidin-releasing enzyme from Bitis arietans (puff adder) venom (PMID 8274016).
  p-Tosyl-L-arginine methyl ester + H2O => Methanol + p-Tosyl-L-arginine; tissue venom; pH 8.5, 37 °C; Km(p-Tosyl-L-arginine methyl ester) 0.0063 M
  p-Tosyl-L-arginine methyl ester + H2O => p-Tosyl-L-arginine + Methanol; tissue venom; inhibited by Diisopropyl fluorophosphate; rate law Noncompetitive inhibition; pH 8.5, 37 °C; Ki(Diisopropyl fluorophosphate) 0.005 M, concentration(p-Tosyl-L-arginine methyl ester) 0.01 M
Bos taurus: thrombin (EC 3.4.21.5), F2 (P00735). Source: Purification and characterization of a coagulant enzyme, okinaxobin II, from Trimeresurus okinavensis (himehabu snake) venom which release fibrinopeptides A and B (PMID 7725319).
  H2O + p-Tosyl-L-arginine methyl ester => Methanol + p-Tosyl-L-arginine; pH 8; Km(p-Tosyl-L-arginine methyl ester) 5.9e-05 M, kcat/Km(p-Tosyl-L-arginine methyl ester) 1e+05 M^-1 s^-1, kcat 6 s^-1
Crotalus durissus collilineatus: Serine endopeptidases (EC 3.4.21), A0A0S4FKT4. Source: Expression of a new serine protease from Crotalus durissus collilineatus venom in Pichia pastoris and functional comparison with the native enzyme (PMID 26227411).
  p-Tosyl-L-arginine methyl ester + H2O => Methanol + p-Tosyl-L-arginine; tissue venom; rate law Michaelis-Menten; recombinant; pH 7.5, 37 °C; Km(p-Tosyl-L-arginine methyl ester) 0.001682 ± 0.000253 M, concentration(p-Tosyl-L-arginine methyl ester) 0.000125 to 0.002 M, kcat 6.953 ± 0.5965 s^-1, Vmax 1.167e-06 ± 1e-07 M s^-1, kcat/Km(p-Tosyl-L-arginine methyl ester) 0.004134 M s^-1
  p-Tosyl-L-arginine methyl ester + H2O => p-Tosyl-L-arginine + Methanol; tissue venom; rate law Michaelis-Menten; pH 7.5, 37 °C; kcat 5.975 ± 0.651 s^-1, Vmax 1e-06 ± 1e-07 M s^-1, Km(p-Tosyl-L-arginine methyl ester) 0.00143 ± 0.000288 M, kcat/Km(p-Tosyl-L-arginine methyl ester) 0.004178 M s^-1, concentration(p-Tosyl-L-arginine methyl ester) 0.000125 to 0.002 M
Homo sapiens: mannan-binding lectin-associated serine protease-2 (EC 3.4.21.104), MASP2 (O00187). Source: Substrate specificities of recombinant mannan-binding lectin-associated serine proteases-1 and -2 (PMID 11527969).
  H2O + p-Tosyl-L-arginine methyl ester => p-Tosyl-L-arginine + Methanol; tissue plasma; rate law Michaelis-Menten; recombinant; pH 7.5, 30 °C; kcat 7.1 ± 0.7 s^-1, Km(p-Tosyl-L-arginine methyl ester) 0.0028 ± 3e-05 M, kcat/Km(p-Tosyl-L-arginine methyl ester) 2500 M^-1 s^-1, concentration(p-Tosyl-L-arginine methyl ester) 0.0001 to 0.003 M
Homo sapiens: complement subcomponent C_overbar_1s_ (EC 3.4.21.42), C1S (P09871). Source: Substrate specificities of recombinant mannan-binding lectin-associated serine proteases-1 and -2 (PMID 11527969).
  H2O + p-Tosyl-L-arginine methyl ester => Methanol + p-Tosyl-L-arginine; tissue plasma; rate law Michaelis-Menten; pH 7.5, 30 °C; Km(p-Tosyl-L-arginine methyl ester) 0.0012 ± 0.0001 M, concentration(p-Tosyl-L-arginine methyl ester) 0.0001 to 0.003 M, kcat 11.9 ± 1.2 s^-1, kcat/Km(p-Tosyl-L-arginine methyl ester) 9900 M^-1 s^-1
Trimeresurus okinavensis: Serine endopeptidases (EC 3.4.21), P0C578. Source: Purification and characterization of a coagulant enzyme, okinaxobin II, from Trimeresurus okinavensis (himehabu snake) venom which release fibrinopeptides A and B (PMID 7725319).
  p-Tosyl-L-arginine methyl ester + H2O => p-Tosyl-L-arginine + Methanol; tissue venom; pH 8; kcat/Km(p-Tosyl-L-arginine methyl ester) 1.1e+05 M^-1 s^-1, Km(p-Tosyl-L-arginine methyl ester) 0.000118 M, kcat 12.6 s^-1
Trimeresurus okinavensis: Serine endopeptidases (EC 3.4.21), P20005. Source: Purification and characterization of a coagulant enzyme, okinaxobin II, from Trimeresurus okinavensis (himehabu snake) venom which release fibrinopeptides A and B (PMID 7725319).
  H2O + p-Tosyl-L-arginine methyl ester => p-Tosyl-L-arginine + Methanol; tissue venom; pH 8; kcat 15 s^-1, kcat/Km(p-Tosyl-L-arginine methyl ester) 2.1e+05 M^-1 s^-1, Km(p-Tosyl-L-arginine methyl ester) 7.3e-05 M
Vipera lebetina: Serine endopeptidases (EC 3.4.21), E0Y419. Source: Beta-fibrinogenase from the venom of Vipera lebetina (PMID 2028469).
  p-Tosyl-L-arginine methyl ester + H2O => p-Tosyl-L-arginine + Methanol; tissue venom; pH 8.5, 25 °C; kcat/Km(p-Tosyl-L-arginine methyl ester) 1.1e+05 M, concentration(p-Tosyl-L-arginine methyl ester) 1e-05 to 0.001 M, kcat 39.8 ± 3.5 s^-1, Km(p-Tosyl-L-arginine methyl ester) 0.00036 ± 4e-05 M, concentration(unknown compound) 4.7e-08 M